bis(4-oxyphenyl)sulfide
Gallus gallus, Comparative Toxicogenomics Database, MeSH C069693

Bis(4-oxyphenyl)sulfide results in increased expression of mRNA:
- APOV1, CYP1A4, FGF19, LBFABP (PMID 33683738)

Bis(4-oxyphenyl)sulfide results in decreased expression of mRNA:
- AVD, IGF1 (PMID 33683738)

Effects on cell and tissue processes:
- bis(4-oxyphenyl)sulfide results in increased positive regulation of cell death, in Liver, Hepatocytes (PMID 33683738)
